Cnn1 (MGI:MGI:104979)
GO-CAM causal activity model. Organism: Mus musculus.

Other statements:
- Cnn1 (located in cytoskeleton) [sequence orthology: PMID 8616889]